Possible Homo sapiens genes, matched automatically to the figure's text: FOXO3, BCL2, BAX, BCL2L11

Caption: A diagram represents the model for the FOXO3-dependent anticancer function of auranofin. A schematic shows that auranofin inhibits IKK-β and leads to FOXO3 translocation from the cytoplasm into the nucleus to upregulate the expression of Bax and Bim pro-apoptotic proteins, as well as to downregulate of the expression of Bcl-2 anti-apoptotic protein. In addition, auranofin induces the activation of caspase-3 protein in a FOXO3-dependent manner. As a result of this FOXO3-mediated apoptotic pathway, auranofin promotes cancer cell apoptosis.
Paper: Auranofin displays anticancer activity against ovarian cancer cells through FOXO3 activation independent of p53. SEE-HYOUN G PARK, et al. Int J Oncol. 2014 Oct;45(4):1691-1698. PMC4151813, F8
Pathway figure: A diagram represents the model for the FOXO3-dependent anticancer function of auranofin
